MNXR175231: DNA topoisomerase II

Reaction: a negatively supercoiled DNA (MNXM12437) + ADP (MNXM40333) + phosphate (MNXM9) = ATP (MNXM3) + Double-Stranded-DNAs (MNXM732080)
Not balanced or not checked.
Compounds:
- a negatively supercoiled DNA (MNXM12437; metacycM:Negatively-super-coiled-DNAs)
- ADP (MNXM40333; chebi:456216), C10H12N5O10P2, charge -3, SMILES NC1=NC=NC2=C1N=CN2[C@@H]1O[C@H](COP(=O)([O-])OP(=O)([O-])[O-])[C@@H](O)[C@H]1O
- phosphate (MNXM9; chebi:43474), HO4P, charge -2, SMILES [H]OP(=O)([O-])[O-]
- ATP (MNXM3; chebi:30616), C10H12N5O13P3, charge -4, SMILES NC1=NC=NC2=C1N=CN2[C@@H]1O[C@H](COP(=O)([O-])OP(=O)([O-])OP(=O)([O-])[O-])[C@@H](O)[C@H]1O
- Double-Stranded-DNAs (MNXM732080; seedM:cpd26983), C30H42O38P8*10, charge -8, SMILES [*]OP(=O)([O-])OC[C@H]1O[C@@H]([*])C[C@@H]1OP(=O)([O-])OC[C@H]1O[C@@H]([*])C[C@@H]1OP(=O)([O-])OC[C@H]1O[C@@H]([*])C[C@@H]1OP(=O)([O-])O[*].[*]OP(=O)([O-])OC[C@H]1O[C@@H]([*])C[C@@H]1OP(=O)([O-])OC[C@H]1O[C@@H]([*])C[C@@H]1OP(=O)([O-])OC[C@H]1O[C@@H]([*])C[C@@H]1OP(=O)([O-])O[*]
EC numbers: 5.6.2.b; 5.99.1.3 (Transferred entry: 5.6.2.2)

The same reaction in each source database:
- ModelSEED rxn18991 (DNA topoisomerase II; 5.99.1.3-RXN.c; DNA topoisomerase (ATP-hydrolysing); DNA-gyrase; deoxyribonucleate topoisomerase; deoxyribonucleic topoisomerase; topoisomerase; type II DNA topoisomerase): ATP + Double-Stranded-DNAs = ADP + Phosphate + Negatively-super-coiled-DNAs
